NHLRC1: pathway-derived functional interactions
Reactome functional interaction network. Organism: Homo sapiens.

NHLRC1 acts on [catalysis] EPM2A, GYG1, GYG2, GYS1, GYS2, PPP1R3C, RPS27A, UBA52, UBB, UBC.
NHLRC1 is acted on by [expression control] CTCF.